Arginine and proline metabolism in Escherichia coli DH1
Subsystem of iECDH1ME8569_1439, a genome-scale metabolic model of Escherichia coli DH1. It holds 41 reactions and 42 genes.
The model file names no subsystems; reactions are grouped by the subsystem or pathway that their identifiers have in BiGG, VMH, KEGG or MetaCyc, so a group may be only a fragment of its pathway.

reaction | equation | compartment | EC | gene rule | PMID
Acetylornithine deacetylase | N2-Acetyl-L-ornithine + H2O -> Acetate + Ornithine | cytosol | 3.5.1.16, 3.5.1.14 | argE | -
Ornithine carbamoyltransferase | Carbamoyl phosphate + Ornithine <-> L-Citrulline + H+ + Phosphate | cytosol | 2.1.3.3 | argI or argF | -
Argininosuccinate synthase | L-Aspartate + ATP + L-Citrulline -> AMP + N(omega)-(L-Arginino)succinate + H+ + Diphosphate | cytosol | 6.3.4.5 | argG | -
Argininosuccinate lyase | N(omega)-(L-Arginino)succinate <-> L-Arginine + Fumarate | cytosol | 4.3.2.1 | argH | -
Arginine decarboxylase | L-Arginine + H+ -> Agmatine + CO2 | cytosol | 4.1.1.19 | adiA | -
Agmatinase | Agmatine + H2O -> Putrescine + Urea | cytosol | 3.5.3.11 | speB | -
Putrescine Transaminase | 2-Oxoglutarate + Putrescine -> 4-Aminobutanal + L-Glutamate | cytosol | 2.6.1.29, 2.6.1.82 | ygjG | -
Aminobutyraldehyde dehydrogenase | 4-Aminobutanal + H2O + NAD+ -> 4-Aminobutanoate + 2 H+ + NADH | cytosol | 1.2.1.19, 1.2.1.3, 1.2.1.- | ydcW | -
4-aminobutyrate transaminase | 4-Aminobutanoate + 2-Oxoglutarate -> L-Glutamate + Succinic semialdehyde | cytosol | 2.6.1.19 | gabT or puuE | -
Acetylornithine transaminase | N2-Acetyl-L-ornithine + 2-Oxoglutarate <-> N-Acetyl-L-glutamate 5-semialdehyde + L-Glutamate | cytosol | 2.6.1.11 | astC or argD | -
N-acetyl-g-glutamyl-phosphate reductase | N-Acetyl-L-glutamate 5-semialdehyde + NADP+ + Phosphate <-> N-Acetyl-L-glutamyl 5-phosphate + H+ + NADPH | cytosol | 1.2.1.38 | argC | -
N-acetylornithine deacetylase | N-Acetyl-L-glutamate 5-semialdehyde + H2O -> Acetate + L-Glutamate 5-semialdehyde | cytosol | - | argE | -
L-glutamate 5-semialdehyde dehydratase (spontaneous) | L-Glutamate 5-semialdehyde -> 1-Pyrroline-5-carboxylate + H2O + H+ | cytosol | - | none (spontaneous) | -
1-pyrroline-5-carboxylate dehydrogenase | 1-Pyrroline-5-carboxylate + 2 H2O + NAD+ -> L-Glutamate + H+ + NADH | cytosol | 1.5.1.12, 1.2.1.88 | putA | -
N-acetylglutamate synthase | Acetyl-CoA + L-Glutamate -> N-Acetyl-L-glutamate + CoA + H+ | cytosol | 2.3.1.1 | argA | -
Acetylglutamate kinase | N-Acetyl-L-glutamate + ATP -> N-Acetyl-L-glutamyl 5-phosphate + ADP | cytosol | 2.7.2.8 | argB | -
Glutamate 5-kinase | ATP + L-Glutamate -> ADP + L-Glutamate 5-phosphate | cytosol | 2.7.2.11 | proB | -
Glutamate-5-semialdehyde dehydrogenase | L-Glutamate 5-phosphate + H+ + NADPH -> L-Glutamate 5-semialdehyde + NADP+ + Phosphate | cytosol | 1.2.1.41 | proA | -
2-keto-4-methylthiobutyrate transamination | 2-keto-4-methylthiobutyrate + L-Glutamate -> 2-Oxoglutarate + L-Methionine | cytosol | 2.6.1.57, 2.6.1.5 | EcDH1_3939 | -
Succinylornithine transaminase | 2-Oxoglutarate + N2-Succinyl-L-ornithine -> L-Glutamate + N2-Succinyl-L-glutamate 5-semialdehyde | cytosol | 2.6.1.81 | astC | -
Succinylglutamic semialdehyde dehydrogenase | H2O + NAD+ + N2-Succinyl-L-glutamate 5-semialdehyde -> 2 H+ + NADH + N2-Succinyl-L-glutamate | cytosol | 1.2.1.71 | astD | -
Succinylglutamate desuccinylase | H2O + N2-Succinyl-L-glutamate -> L-Glutamate + Succinate | cytosol | 3.5.1.96 | astE | -
Pyrroline-5-carboxylate reductase | 1-Pyrroline-5-carboxylate + 2 H+ + NADPH -> NADP+ + L-Proline | cytosol | 1.5.1.2 | proC | -
Proline dehydrogenase | FAD + L-Proline -> 1-Pyrroline-5-carboxylate + FADH2 + H+ | cytosol | 1.5.-.-, 1.5.99.8 | putA | -
Gamma-hydroxybutyrate dehydrogenase (NADH) | H+ + NADH + Succinic semialdehyde <-> Gamma-hydroxybutyrate + NAD+ | cytosol | 1.1.1.61 | yihU | -
Succinate-semialdehyde dehydrogenase (NAD) | H2O + NAD+ + Succinic semialdehyde -> 2 H+ + NADH + Succinate | cytosol | 1.2.1.16, 1.2.1.24 | sad | -
Succinate-semialdehyde dehydrogenase (NADP) | H2O + NADP+ + Succinic semialdehyde -> 2 H+ + NADPH + Succinate | cytosol | 1.2.1.79, 1.2.1.16 | gabD or sad | -
Spermidine synthase | S-Adenosylmethioninamine + Putrescine -> 5-Methylthioadenosine + H+ + Spermidine | cytosol | 2.5.1.16 | speE | -
Methylthioadenosine nucleosidase | 5-Methylthioadenosine + H2O -> 5-Methylthio-D-ribose + Adenine | cytosol | 3.2.2.9, 3.2.2.16 | mtn | -
Glutathionylspermidine synthetase | ATP + Reduced glutathione + Spermidine -> ADP + Glutathionylspermidine + H+ + Phosphate | cytosol | 6.3.1.8, 6.3.1.9 | gsp | -
Glutathionylspermidine amidase | Glutathionylspermidine + H2O -> Reduced glutathione + Spermidine | cytosol | 3.5.1.-, 3.5.1.78 | gsp | -
Spermidine acetyltransferase | Acetyl-CoA + Spermidine -> N1-Acetylspermidine + CoA + H+ | cytosol | 2.3.1.57 | speG | -
Spermidine acetyltransferase (N8) | Acetyl-CoA + Spermidine -> CoA + H+ + N8-Acetylspermidine | cytosol | 2.6.1.29, 2.3.1.57 | speG | -
Arginine succinyltransferase | L-Arginine + Succinyl-CoA -> CoA + H+ + N2-Succinyl-L-arginine | cytosol | 2.3.1.109 | astA | -
Succinylarginine dihydrolase | 2 H2O + 2 H+ + N2-Succinyl-L-arginine -> CO2 + 2 Ammonium + N2-Succinyl-L-ornithine | cytosol | 3.5.3.23 | astB | -
Ornithine Decarboxylase | H+ + Ornithine -> CO2 + Putrescine | cytosol | 4.1.1.17 | speC or speF | -
Adenosylmethionine decarboxylase | S-Adenosyl-L-methionine + H+ -> S-Adenosylmethioninamine + CO2 | cytosol | 4.1.1.50 | speD | -
Aminopropylcadaverine synthase | 1,5-Diaminopentane + S-Adenosylmethioninamine -> 5-Methylthioadenosine + H+ + N-3-aminopropyl-1,5-diaminopentane | cytosol | 2.5.1.16 | speE | -
Arginine decarboxylase | L-Arginine + H+ -> Agmatine + CO2 | periplasm | 4.1.1.19 | speA | -
Aminopeptidase (pro-gly) | H2O + L-Prolinylglycine -> Glycine + L-Proline | cytosol | - | pepA or pepD or pepB or pepN | -
Carbamoyl-phosphate synthase (glutamine-hydrolysing) | 2 ATP + L-Glutamine + H2O + Bicarbonate -> 2 ADP + Carbamoyl phosphate + L-Glutamate + 2 H+ + Phosphate | cytosol | 6.3.5.5 | carA and carB | -